Hydrogen sulfide biosynthesis in Staphylococcus haemolyticus (strain JCSC1435)

Class: Sulfur metabolism

Sub-pathway: sulfite from sulfate
Member: Adenosine 5'-phosphosulfate reductase, gene cysH (SH0413), UniProt Q4L9F3, EC 1.8.4.10
  [thioredoxin]-disulfide + sulfite + AMP + 2 H(+) = adenosine 5'-phosphosulfate + [thioredoxin]-dithiol [RHEA:21976]
  Cofactors: [4Fe-4S] cluster
  Location: Cytoplasm
  Function: Catalyzes the formation of sulfite from adenosine 5'-phosphosulfate (APS) using thioredoxin as an electron donor.
  Evidence for the pathway: by sequence model
Step 1 of 3: Sulfate adenylyltransferase, gene sat (SH0419), UniProt Q4L9E7, EC 2.7.7.4
  sulfate + ATP + H(+) = adenosine 5'-phosphosulfate + diphosphate [RHEA:18133]
  Evidence for the pathway: by sequence model
Step 2 of 3: Adenylyl-sulfate kinase, gene cysC (SH0420), UniProt Q4L9E6, EC 2.7.1.25
  adenosine 5'-phosphosulfate + ATP = 3'-phosphoadenylyl sulfate + ADP + H(+) [RHEA:24152]
  Function: Catalyzes the synthesis of activated sulfate.
  Evidence for the pathway: by sequence model

Sub-pathway: hydrogen sulfide from sulfite (NADPH route)
Step 1 of 1: Sulfite reductase [NADPH] hemoprotein beta-component, gene cysI (SH0415), UniProt Q4L9F1, EC 1.8.1.2
  hydrogen sulfide + 3 NADP(+) + 3 H2O = sulfite + 3 NADPH + 4 H(+) [RHEA:13801]
  Cofactors: siroheme, [4Fe-4S] cluster
  Function: Component of the sulfite reductase complex that catalyzes the 6-electron reduction of sulfite to sulfide. This is one of several activities required for the biosynthesis of L-cysteine from sulfate.
  Evidence for the pathway: by sequence model
